4-amino-4-deoxy-alpha-L-arabinose undecaprenyl phosphate biosynthesis in Salmonella enteritidis PT4 (strain P125109)

Class: Glycolipid biosynthesis

Sub-pathway: 4-amino-4-deoxy-alpha-L-arabinose undecaprenyl phosphate from UDP-4-deoxy-4-formamido-beta-L-arabinose and undecaprenyl phosphate
Step 1 of 2: Undecaprenyl-phosphate 4-deoxy-4-formamido-L-arabinose transferase, gene arnC (SEN2280), UniProt B5R271, EC 2.4.2.53
  UDP-4-deoxy-4-formamido-beta-L-arabinose + di-trans,octa-cis-undecaprenyl phosphate = 4-deoxy-4-formamido-alpha-L-arabinopyranosyl di-trans,octa-cis-undecaprenyl phosphate + UDP [RHEA:27722]
  Location: Cell inner membrane; Multi-pass membrane protein
  Function: Catalyzes the transfer of 4-deoxy-4-formamido-L-arabinose from UDP to undecaprenyl phosphate. The modified arabinose is attached to lipid A and is required for resistance to polymyxin and cationic antimicrobial peptides.
  Evidence for the pathway: by sequence model
Step 2 of 2: Probable 4-deoxy-4-formamido-L-arabinose-phosphoundecaprenol deformylase ArnD, gene arnD (SEN2282), UniProt B5R273, EC 3.5.1.n3
  4-deoxy-4-formamido-alpha-L-arabinopyranosyl di-trans,octa-cis-undecaprenyl phosphate + H2O = 4-amino-4-deoxy-alpha-L-arabinopyranosyl di-trans,octa-cis-undecaprenyl phosphate + formate [RHEA:27734]
  Evidence for the pathway: by sequence model
